Relations of Homo sapiens LMTK2 in PhosphoSitePlus, through Pathway Commons

LMTK2 controls phosphorylation of CFTR [PMID 1716180, 9385646, 11053017, 14602047, 16887929, 19095655 and 14 more]; PPP1CA [PMID 12202491, 12393858, 14633703, 16387841, 16785988, 17202132 and 38 more]; PYGB [PMID 16887929, 17081983, 18707149, 19764811, 20815410, 21406692 and 5 more].
LMTK2 has its phosphorylation controlled by CDK5 [PMID 22220831, 23186163, 23312004, 23749302, 24719451, 25159151 and 1 more].